# chitin degradation locus of Escherichia coli (PUL0100)

Experimentally studied polysaccharide utilization locus (dbCAN-PUL).
Substrate: chitin
Direction: degradation
Organism: Escherichia coli
Genome: NZ_CP027060.1, 4090005-4095238
Loci: chbBCARFG (C5Y66_21130-C5Y66_21155)
Evidence: transposon mutagenesis, growth assay
PMID: 9405618
CAZyme families: GH4
Paper: Wild-type Escherichia coli grows on the chitin disaccharide, N,N'-diacetylchitobiose, by expressing the cel operon. 9405618, Proc Natl Acad Sci U S A. 1997 Dec 23;94(26):14367-71. doi: 10.1073/pnas.94.26.14367.

We report here that wild-type Escherichia coli can grow on the chitin disaccharide, N,N'-diacetylchitobiose (GlcNAc)2, as the sole source of carbon. Transposon mutants were isolated that were unable to ferment (GlcNAc)2 but grew normally on the monosaccharide GlcNAc. One such mutant was used to screen a wild-type E. coli genomic cosmid library for restoration of (GlcNAc)2 fermentation. A partial sequence analysis of the isolated fragment mapped the clone to the (previously sequenced) E. coli genome between 39.0 and 39.2 min. The nucleotide ORFs at this region had been previously assigned to code for a "cryptic" cellobiose utilization (cel) operon. We report here, however, that functional analysis of the operon, including growth and chemotaxis, reveal that it encodes a set of proteins that are not cryptic, but are induced by (GlcNAc)2 and catabolize the disaccharide. We therefore propose to rename the cel operon as the chb (N,N'-diacetylchitobiose) operon, with the letter designation of the genes of the operon to be reassigned consistent with the nomenclature based on functional characterization of the gene products as follows: celA to chbB, celB to chbC, celC to chbA, celD to chbR, and celF to chbF. Furthermore, sequencing evidence indicates that the operon contains an additional gene of unknown function to be designated as chbG. Thus, the overall gene sequence is to be named chbBCARFG.

Genes in order:

C5Y66_RS21130 (chbG), 1-750 (-): chitin disaccharide deacetylase
C5Y66_RS21135, 763-2115 (-): CAZyme, GH4
C5Y66_RS21140 (chbR), 2220-3059 (-): transcription factor, HTH_AraC,HTH_AraC,DBD-SUPERFAMILY + 0035607
C5Y66_RS21145 (chbA), 3070-3420 (-): transporter, TC 4.A.3.2.1
C5Y66_RS21150 (chbC), 3471-4829 (-): transporter, TC 4.A.3.2.1
C5Y66_RS21155 (chbB), 4914-5234 (-): transporter, TC 4.A.3.2.1